# GSK3A (glycogen synthase kinase 3 alpha)

Organism: Homo sapiens
Source: PhosphoSitePlus kinase-substrate dataset
Notation: residue and position, then seven residues on each side, with modifiable residues in lower case

Substrates (35):
- NDRG1 (N-myc downstream regulated 1): S362 HtsEGtRsRsHtsEG (in vitro); S342 tsLDGtRsRsHtsEG (in vitro); S352 HtsEGtRsRsHtsEG (in vitro)
- GSK3A (glycogen synthase kinase 3 alpha): Y279 RGEPNVsyICsRyyR in Pkinase (in vivo)
- LRP6 (LDL receptor related protein 6): S1544 CDSDyAPsRRMtSVA (in vitro); S1490 AILNPPPsPAtERsH (in vitro); S1607 HLYPPPPsPCTDss_ (in vitro); T1572 EPVPPPPtPRsQyLs (in vitro)
- IL17RA (interleukin 17 receptor A): T780 MVLTDPHtPYEEEQR (in vitro)
- PRKAA1 (protein kinase AMP-activated catalytic subunit alpha 1): T490 EAksGtAtPQRsGsV in AdenylateSensor (in vivo)
- CCNE1 (cyclin E1): T395 PLPSGLLtPPQsGKK (in vivo)
- MYC (MYC proto-oncogene, bHLH transcription factor): T73 kkFELLPtPPLsPsR in Myc_N (in vivo)
- DPYSL2 (dihydropyrimidinase like 2): S518 ktVtPAssAktsPAk (in vitro)
- MAFA (MAF bZIP transcription factor A): S61 PLStPCSsVPSsPSF (in vivo); T57 LSStPLStPCSsVPS (in vivo); S49 CHRLPPGsLSStPLS (in vivo); T53 PPGsLSStPLStPCS (in vivo)
- STAT2 (signal transducer and activator of transcription 2): S393 LtPEKGQsQGLIWDF in STAT_bind (in vivo and in vitro); T385 ILTsNQktLtPEKGQ in STAT_bind (in vivo and in vitro); S381 RkFNILTsNQktLtP in STAT_bind (in vivo and in vitro)
- GPSM3 (G protein signaling modulator 3): S35 STTRPWRsAPPsPPP (in vivo)
- RICTOR (RPTOR independent companion of MTOR complex 2): T1695 EAEAVLAtPPKQPIV (in vitro)
- CD274 (CD274 molecule): S279 CGIQDTNsKkQsDtH (in vivo and in vitro); S283 DTNsKkQsDtHLEEt (in vivo)
- DES (desmin): S32 PLGsPLssPVFPrAG in Filament_head (in vivo); S28 APGFPLGsPLssPVF in Filament_head (in vivo)
- BCL3 (BCL3 transcription coactivator): S402 LSASPSSsPSQsPPR (in vivo); S406 PSSsPSQsPPRDPPG (in vivo)
- IRF3 (interferon regulatory factor 3): T180 sPsLDNPtPFPNLGP (in vitro); S123 DFSQPDTsPDTNGGG (in vitro); S173 PCPQPLRsPsLDNPt (in vitro)
- MAPT (microtubule associated protein tau): T231 KKVAVVRtPPKsPss (in vitro, cow kinase); S315 PVVSGDTsPRHLsNV (in vitro, cow kinase); S346 PVVSGDTsPRHLSNV (in vitro, cow kinase); S325 RVQSKIGsLDNITHV in Tubulin-binding (in vitro, cow kinase); T173 KKVAVVRtPPKsPSS (in vitro, cow kinase); S396 GAEIVyKsPVVsGDt (in vitro, cow kinase); T181 KTPPAPKtPPsSGEP (in vitro, cow kinase); S404 PVVsGDtsPRHLsNV (in vitro, cow kinase); S195 PPKSGDRsGYssPGs (in vitro, cow kinase); S262 NVKSKIGsTENLKHQ in Tubulin-binding (in vitro, cow kinase); T231 KKVAVVRtPPKsPSS (in vitro, cow kinase); S198 SGDRsGYssPGsPGt (in vitro, cow kinase); S365 GAEIVYKsPVVsGDT (in vitro, cow kinase); S307 GAEIVYKsPVVSGDT (in vitro, cow kinase); S369 VYKsPVVsGDTsPRH (in vitro, cow kinase); T205 ssPGsPGtPGSRSRT (in vitro, cow kinase); S184 PAPKtPPsSGEPPKS (in vitro, cow kinase); S373 PVVsGDTsPRHLSNV (in vitro, cow kinase); S338 GAEIVYKsPVVSGDT (in vitro, cow kinase); S177 VVRtPPKsPSSAKSR (in vitro, cow kinase); S202 sGYssPGsPGtPGSR (in vitro, cow kinase); S199 GDRsGYssPGsPGtP (in vitro, cow kinase); S235 VVRtPPKsPSSAKSR (in vitro, cow kinase); S235 VVRtPPKsPssAKsR (in vitro, cow kinase); T231 KKVAVVRtPPKsPss (in vitro); S199 GDRsGyssPGsPGtP (in vitro); S396 GAEIVyKsPVVsGDt (in vivo); S404 PVVsGDtsPRHLsNV (in vivo); S262 NVKskIGstENLkHQ in Tubulin-binding (in vitro); S235 VVRtPPKsPssAKsR (in vitro)
- BCL2L1 (BCL2 like 1): S62 PSWHLADsPAVNGAT (in vitro)
- STAT3 (signal transducer and activator of transcription 3): S727 NtIDLPMsPrTLDSL (in vivo); T714 ktKFICVtPTtCsNt (in vivo)
- CDKN1A (cyclin dependent kinase inhibitor 1A): T57 NFDFVtEtPLEGDFA in CDI (in vivo)
- NIFK (nucleolar protein interacting with the FHA domain of MKI67): S230 tPEKtVDsQGPtPVC in hNIFK_binding (in vitro); T234 tVDsQGPtPVCtPtF in hNIFK_binding (in vitro)
- PKD2 (polycystin 2, transient receptor potential cation channel): S76 AGAAAsPsPPLsSCS (in vivo and in vitro)
- NBR1 (NBR1 autophagy cargo receptor): T586 HNtPVDVtPCMsPLP (in vivo and in vitro)
- AKT1 (AKT serine/threonine kinase 1): T312 tMKtFCGtPEyLAPE in Pkinase (in vivo and in vitro)
- GRB14 (growth factor receptor bound protein 14): S362 QGRsGCSsQSIsPMR (in vivo and in vitro); S358 MHPYQGRsGCSsQSI (in vivo and in vitro); S423 THGsPtAsSQSSATN (in vivo and in vitro); S419 LRLGTHGsPtAsSQS (in vivo and in vitro); S366 GCSsQSIsPMRsIsE (in vivo and in vitro)
- OSBP2 (oxysterol binding protein 2): S762 ECSKVMHssPssPsS in Oxysterol_BP (in vitro); S766 VMHssPssPsSDGKQ in Oxysterol_BP (in vitro); S768 HssPssPsSDGKQKT in Oxysterol_BP (in vitro); S763 CSKVMHssPssPsSD in Oxysterol_BP (in vitro)
- NCOA3 (nuclear receptor coactivator 3): S509 GVHsPMAsSGNTGNH in NCOA_u2 (in vivo); S505 SPVAGVHsPMAsSGN in NCOA_u2 (in vivo)
- MITF (melanocyte inducing transcription factor): S298 QARAHGLsLIPSTGL in DUF3371 (in vitro)
- ANKRD28 (ankyrin repeat domain 28): S1007 INRyTNTskTVsFEA (in vitro)
- IKZF3 (IKAROS family zinc finger 3): S378 VPSERGLsPNNSGHD (in vitro)
- PPARA (peroxisome proliferator activated receptor alpha): S280 FHCCQCTsVETVTEL in Hormone_recep (in vitro); S280 FHCCQCTsVETVTEL in Hormone_recep (in vivo, rat kinase)
- UNG (uracil DNA glycosylase): S64 EPGtPPssPLsAEQL (in vivo); T60 AGQEEPGtPPssPLs (in vivo)
- STMN3 (stathmin 3): S60 sFEVILksPSDLsPE in Stathmin (in vitro)
- FBXL20 (F-box and leucine rich repeat protein 20): T417 HAYFAPVtPPPsVGG (in vivo and in vitro); S251 RGCHKLQsLCAsGCS (in vivo and in vitro); S255 KLQsLCAsGCSNITD (in vivo and in vitro); S139 DATCTSLskFCsKLR (in vivo and in vitro); S425 PPPsVGGsRQRFCRC (in vivo and in vitro); S143 TSLskFCsKLRHLDL in LRR_6 (in vivo and in vitro); S421 APVtPPPsVGGsRQR (in vivo and in vitro)
- CTNNB1 (catenin beta 1): S37 yLDsGIHsGATtTAP (in vitro); S33 QQQsyLDsGIHsGAT (in vitro); T41 GIHsGATtTAPsLsG (in vitro)
